Relations of Homo sapiens MIR92A2 in Comparative Toxicogenomics Database, through Pathway Commons
Pathway Commons computed the links between genes from records about chemicals. Many just mean that two genes share a chemical or a treatment in the cited papers.

MIR92A2 has its expression controlled by MYC [PMID 33865896].
MIR92A2 is affected by Resveratrol [PMID 20637737]; Silver [PMID 24974767, 26551752]; cadmium dichloride [PMID 33865896]; chenodeoxycholic acid [PMID 27174168].